Pathway figure: Major roles of the circadian clock in cancer
Paper: Major roles of the circadian clock in cancer. Chen Huang, et al. Cancer Biol Med. 2023 Jan 15;20(1):1-24. PMC9843445, F3
Possible Homo sapiens genes, matched automatically to the figure's text: MTOR, CLOCK, ALDH3A1, MYCN

Caption: Mechanisms of the circadian clock in cancer. The circadian clock plays an important role in tumorigenesis, tumor growth, metastasis, tumor immune escape, and other processes by regulating various biological functions, such as apoptosis and proliferation. Among them, many signaling pathways, such as the AMPK/mTOR pathway, Wnt/β-Catenin pathway, and NF-κ B pathway, as well as molecules, such as Hif-1α, P53, and PD-1 may play important roles.
